Ethanolamine degradation in Bradyrhizobium diazoefficiens (strain JCM 10833 / BCRC 13528 / IAM 13628 / NBRC 14792 / USDA 110)

Class: Amine and polyamine degradation

Member: Ethanolamine ammonia-lyase small subunit, gene eutC (blr2996), UniProt Q89QX6, EC 4.3.1.7
  ethanolamine = acetaldehyde + NH4(+) [RHEA:15313]
  Cofactors: adenosylcob(III)alamin
  Location: Bacterial microcompartment
  Evidence for the pathway: by sequence model
